Compound: Coumermycin A1
KEGG compound C05073
Also called: Coumermycin

Properties:
Formula: C55H59N5O20
Exact mass: 1109.3753
Mol weight: 1110.08

Reactions:
Coumermycin D + 2 Pyrrole-2-carbonyl-[pcp] <=> Coumermycin A1 (R06768)

Pathways:
Novobiocin biosynthesis (map00401)
Biosynthesis of secondary metabolites (map01110)

Classification:
Glycosides > O-glycosides > Coumarin glycosides
Secondary metabolites in pathway maps [br08011.html] > Biosynthetic pathways and modules of secondary metabolites

Comment:
Same as: D02333

Cross-references:
CAS: 4434-05-3
PubChem: 7522
ChEBI: 3907
KNApSAcK: C00002461
PDB-CCD: BHW[PDBj]
J-GLOBAL: J31.903A
